Caption: The proposed biosynthetic pathway of 5DS and OB in Sorghum bicolor. D27, [2Fe-2S]-containing isomerase DWARF27. Abbreviations: CCD7, carotenoid cleavage dioxygenase 7; CCD8, carotenoid cleavage dioxygenase 8; SbMAX1a, MAX1 analog a from S. bicolor; LGS1, LOW GERMINATION STIMULANT 1, a sulfotransferase; PAPS, 3′-phosphoadenosine 5′-phosphosulfate; PAP, 3′-phosphoadenosine-5′-phosphate; 4DO, 4-deoxyorobanchol; 5DS, 5-deoxystrigol.
Paper: A Unique Sulfotransferase-Involving Strigolactone Biosynthetic Route in Sorghum. Sheng Wu, et al. Front Plant Sci. 2021;12:793459. PMC8713700, F1
Pathway figure: Unique Sulfotransferase-Involving Strigolactone Biosynthetic Route in Sorghum
